PNISR (splicing factor, arginine/serine-rich 18)
Signalling relations curated in SPIKE. Organism: Homo sapiens.

- Upstream: ATM regulates (effect not stated) PNISR by phosphorylation [Matsuoka 2007, PMID 17525332]
- Interacts with: APC (Y2H) [PMID 20936779]